MNXR116206: reaction in the MetaNetX namespace

Reaction: hydrogen sulfide (MNXM1366460) + anglesite (MNXM731296) = galena (MNXM18003) + H(+) (MNXM1) + sulfate (MNXM58)
Mass and charge balanced.

The same reaction in each source database:
- MetaCyc R261-RXN: sulfate + galena + 2 H+ => anglesite + hydrogen sulfide
- ModelSEED rxn43456: Sulfate + H+ + PbS = H2S + Anglesite
